MSN-PAG1-SLC9A3R1 complex
Homo sapiens, CORUM

T cell activation induces dissociation of the MSN-PAG1-SLC9A3R1 complex and immune synapse formation, suggesting that the anchorage through PAG1-SLC9A3R1 serves as negative regulation of immune synapse formation.

Synonyms: CBP-EBP50-ERM complex
Functions: T cell activation; regulation of immunological synapse formation
Cell line: Jurkat cells
Purification: coimmunoprecipitation; cosedimentation through density gradient
Reference: PMID 11777944

Subunits (3):
- PAG1 (phosphoprotein membrane anchor with glycosphingolipid microdomains 1): Phosphoprotein associated with glycosphingolipid-enriched microdomains 1
- MSN (moesin): Moesin
- NHERF1 (NHERF family PDZ scaffold protein 1): Na(+)/H(+) exchange regulatory cofactor NHE-RF1
